Pathway: IMP biosynthesis via de novo pathway
Organism: Prochlorococcus marinus (strain AS9601)

Class: Purine metabolism

Sub-pathway: 5-formamido-1-(5-phospho-D-ribosyl)imidazole-4-carboxamide from 5-amino-1-(5-phospho-D-ribosyl)imidazole-4-carboxamide (10-formyl THF route)
Step 1 of 1: Bifunctional purine biosynthesis protein PurH, gene purH (A9601_02881), UniProt A2BP65, EC 2.1.2.3, 3.5.4.10
  (6R)-10-formyltetrahydrofolate + 5-amino-1-(5-phospho-beta-D-ribosyl)imidazole-4-carboxamide = 5-formamido-1-(5-phospho-D-ribosyl)imidazole-4-carboxamide + (6S)-5,6,7,8-tetrahydrofolate [RHEA:22192]
  IMP + H2O = 5-formamido-1-(5-phospho-D-ribosyl)imidazole-4-carboxamide [RHEA:18445]
  Evidence for the pathway: by sequence model

Sub-pathway: IMP from 5-formamido-1-(5-phospho-D-ribosyl)imidazole-4-carboxamide
Step 1 of 1: Bifunctional purine biosynthesis protein PurH, gene purH (A9601_02881), UniProt A2BP65, EC 2.1.2.3, 3.5.4.10
  (6R)-10-formyltetrahydrofolate + 5-amino-1-(5-phospho-beta-D-ribosyl)imidazole-4-carboxamide = 5-formamido-1-(5-phospho-D-ribosyl)imidazole-4-carboxamide + (6S)-5,6,7,8-tetrahydrofolate [RHEA:22192]
  IMP + H2O = 5-formamido-1-(5-phospho-D-ribosyl)imidazole-4-carboxamide [RHEA:18445]
  Evidence for the pathway: by sequence model

Sub-pathway: N(2)-formyl-N(1)-(5-phospho-D-ribosyl)glycinamide from N(1)-(5-phospho-D-ribosyl)glycinamide (formate route)
Step 1 of 1: Formate-dependent phosphoribosylglycinamide formyltransferase, gene purT (A9601_10931), UniProt A2BRG6, EC 6.3.1.21
  N(1)-(5-phospho-beta-D-ribosyl)glycinamide + formate + ATP => N(2)-formyl-N(1)-(5-phospho-beta-D-ribosyl)glycinamide + ADP + phosphate + H(+) [RHEA:24829]
  Evidence for the pathway: by sequence model

Sub-pathway: 5-amino-1-(5-phospho-D-ribosyl)imidazole from N(2)-formyl-N(1)-(5-phospho-D-ribosyl)glycinamide
Step 1 of 2: Phosphoribosylformylglycinamidine synthase subunit PurL, gene purL (A9601_00021), UniProt A2BNC9, EC 6.3.5.3
  N(2)-formyl-N(1)-(5-phospho-beta-D-ribosyl)glycinamide + L-glutamine + ATP + H2O = 2-formamido-N(1)-(5-O-phospho-beta-D-ribosyl)acetamidine + L-glutamate + ADP + phosphate + H(+) [RHEA:17129]
  Location: Cytoplasm
  Function: Part of the phosphoribosylformylglycinamidine synthase complex involved in the purines biosynthetic pathway. Catalyzes the ATP-dependent conversion of formylglycinamide ribonucleotide (FGAR) and glutamine to yield formylglycinamidine ribonucleotide (FGAM) and glutamate. The FGAM synthase complex is composed of three subunits. PurQ produces an ammonia molecule by converting glutamine to glutamate. PurL transfers the ammonia molecule to FGAR to form FGAM in an ATP-dependent manner. PurS interacts with PurQ and PurL and is thought to assist in the transfer of the ammonia molecule from PurQ to PurL.
  Evidence for the pathway: by sequence model
Step 2 of 2: Phosphoribosylformylglycinamidine cyclo-ligase, gene purM (A9601_17981), UniProt A2BTH0, EC 6.3.3.1
  2-formamido-N(1)-(5-O-phospho-beta-D-ribosyl)acetamidine + ATP = 5-amino-1-(5-phospho-beta-D-ribosyl)imidazole + ADP + phosphate + H(+) [RHEA:23032]
  Location: Cytoplasm
  Evidence for the pathway: by sequence model
